Class: nuclear hormone receptor

Ligands:
- Endogenous: 17β-estradiol (agonist; pKi 9.3; human; PMID 9048584)
- Endogenous: estrone (agonist; pKi 7.9; human; PMID 9048584)
- Approved drug: diethylstilbestrol (agonist; pKi 9.8; human; PMID 9048584)
- Approved drug: estriol (agonist; pKi 8.4; human; PMID 9048584)
- Approved drug: ethinylestradiol (agonist; pIC50 8.1; human; PMID 16722623)
- Approved drug: tamoxifen (agonist; pKi 7.2; human; PMID 9048584)
- Approved drug: bazedoxifene (antagonist, family selective; pIC50 7.1; human; PMID 11356100)
- Approved drug: fulvestrant (antagonist; pKi 8.9; human; PMID 12672240)
- Approved drug: ospemifene (antagonist; pKi 6.4; human; PMID 23665515)
- Approved drug: raloxifene (antagonist; pKi 8.0; human; PMID 11459665)
- Approved drug: tamoxifen (antagonist; pKi 7.2; human; PMID 9048584)
- (S)-liquiritigenin (agonist, selective; pEC50 7.4; human; PMID 18177995)
- AC-186 (agonist, selective; pEC50 8.2; human; PMID 23898966)
- FERb 033 (agonist; pEC50 8.3; human; PMID 19128016)
- FERb 033 (agonist, selective; pKi 8.1; human; PMID 19128016)
- WAY200070 (agonist, selective; pEC50 8.7; human; PMID 18423777)
- WAY200070 (agonist, full agonist, selective; pIC50 8.5-9.0; human; PMID 15456246)
- bisphenol A (agonist, partial agonist; pEC50 6.0; human; PMID 23768907)
- diarylpropionitrile (agonist, selective; pKi 8.6; human; PMID 11150164, 11708925)
- diarylpropionitrile (agonist, selective; pEC50 9.1; human; PMID 19596275)
- genistein (agonist; pKi 8.2; human; PMID 9048584)
- lasofoxifene (agonist, partial agonist; pIC50 7.9; human; PMID 15658851)
- norendoxifen (agonist; pEC50 7.6; human; PMID 23731360)
- prinaberel (agonist, selective; pIC50 8.3; human; PMID 15456246, 18097065)
- prinaberel (agonist, selective; pIC50 8.5; rat; PMID 18097065)
- prinaberel (agonist, selective; pIC50 8.4; mouse; PMID 18097065)
- 4-hydroxytamoxifen (antagonist; pKi 10.6; human; PMID 9048584)
- HPTE (antagonist; pKi 7.6; human; PMID 10188995)
- PHTPP (antagonist, selective; pKi 6.9; human; PMID 17228884)
- R,R-THC (antagonist, selective; pKi 8.4; human; PMID 9927308, 10395487)

Target: Estrogen receptor-β
Family: 3A. Estrogen receptors
Genes: human ESR2; mouse Esr2; rat Esr2